Anti-liver cancer mechanism of TF
Total Flavonoids from Oroxylum indicum Induce Apoptosis via PI3K/Akt/PTEN Signaling Pathway in Liver Cancer. Nan-nan Li, et al. Evid Based Complement Alternat Med. 2018;2018:3021476. PMC5832136, Figure 6

Possible Homo sapiens genes, matched automatically to the figure's text: TF, PTEN, BAX, BAD
